Drug: Tetroxoprim (USAN/INN)
KEGG drug D06097

Properties:
* Formula: C16H22N4O4
* Exact mass: 334.1641
* Mol weight: 334.37

Efficacy:
* Antibacterial, Folic acid biosynthesis inhibitor

Targets:
* dihydrofolate reductase

Pathways of the targets:
* One carbon pool by folate (ko00670)
* Folate biosynthesis (ko00790)

Interactions:
* Drug interaction

Class:
* Antibacterial
* DG01581  Trimethoprim antibacterial

Classification:
* Drug groups > Antibacterial > DG01581  Trimethoprim antibacterial
* Antimicrobials > Antibacterials > Folic acid biosynthesis inhibitor > Trimethoprim

Comment:
* Trimethoprim derivative

Cross-references:
* CAS: 53808-87-0
* PubChem: 47207755
* LigandBox: D06097
* NIKKAJI: J10.869C
